Type: protein family
Organism: Homo sapiens

Curated causal relations that act on it:
1. beta-alanine (small molecule) up-regulates the activity of [this protein family] by chemical activation.
  Evidence (PMID 9009272; Homo sapiens, HEK-293 cell; inferred from family member): For each mutant [this protein family] we examined the agonist efficacies of taurine and β-alanine relative to glycine, the concentration of each agonist required for half-maximal current activation (EC50) and, in mutant GlyRs where β-alanine and taurine exhibited partial or no agonist efficacy, the concentration required for half-maximal inhibition of glycine-gated currents (IC50).experiments described in this report were performed on human α1 homomeric GlyRs recombinantly expressed in mammalian HEK 293 cells. Taurine and β-alanine act as full agonists of human α1 GlyRs when expressed in this system.
  Evidence (PMID 9009272; Homo sapiens, HEK-293 cell; inferred from family member): For each mutant [this protein family] we examined the agonist efficacies of taurine and beta-alanine relative to glycine, the concentration of each agonist required for half-maximal current activation (EC50) and, in mutant GlyRs where beta-alanine and taurine exhibited partial or no agonist efficacy, the concentration required for half-maximal inhibition of glycine-gated currents (IC50).experiments described in this report were performed on human alpha-1 homomeric GlyRs recombinantly expressed in mammalian HEK 293 cells. Taurine and beta-alanine act as full agonists of huma nalpha-1 GlyRs when expressed in this system.
2. ethanol (chemical) up-regulates the activity of [this protein family] by chemical activation.
  Evidence (PMID 8700149; Xenopus laevis, oocyte; inferred from family member): Pharmacologically relevant concentrations of ethanol (10-200 mM) reversibly potentiated the glycine receptor function in all receptors. Ethanol potentiation depended on the glycine concentration used, with decreased potentiation observed at higher glycine concentrations.
3. glycine (small molecule) up-regulates the activity of [this protein family] by chemical activation.
  Evidence (PMID 18721822; Homo sapiens): The glycine receptor chloride channel ([this protein family]), a member of the pentameric Cys-loop ion channel receptor family, mediates inhibitory neurotransmission in the spinal cord, brainstem and retina.
4. taurine (small molecule) up-regulates the activity of [this protein family] by chemical activation.
  Evidence (PMID 9009272; Homo sapiens, HEK-293 cell; inferred from family member): For each mutant [this protein family] we examined the agonist efficacies of taurine and β-alanine relative to glycine, the concentration of each agonist required for half-maximal current activation (EC50) and, in mutant GlyRs where β-alanine and taurine exhibited partial or no agonist efficacy, the concentration required for half-maximal inhibition of glycine-gated currents (IC50).experiments described in this report were performed on human α1 homomeric GlyRs recombinantly expressed in mammalian HEK 293 cells. Taurine and β-alanine act as full agonists of human α1 GlyRs when expressed in this system.
  Evidence (PMID 9009272; Homo sapiens, HEK-293 cell; inferred from family member): For each mutant [this protein family] we examined the agonist efficacies of taurine and beta-alanine relative to glycine, the concentration of each agonist required for half-maximal current activation (EC50) and, in mutant GlyRs where beta-alanine and taurine exhibited partial or no agonist efficacy, the concentration required for half-maximal inhibition of glycine-gated currents (IC50).experiments described in this report were performed on human alpha-1 homomeric GlyRs recombinantly expressed in mammalian HEK 293 cells. Taurine and beta-alanine act as full agonists of huma nalpha-1 GlyRs when expressed in this system.
5. SRC (Proto-oncogene tyrosine-protein kinase Src) up-regulates [this protein family] by phosphorylation.
  Evidence (PMID 11882681; Homo sapiens, neuron, brain, kidney; inferred from family member): These findings indicate that [this protein family] function is upregulated by ptks and this modulation is dependent on the tyrosine-413 residue of the beta subunit.
6. SRC (Proto-oncogene tyrosine-protein kinase Src) up-regulates the activity of [this protein family] by phosphorylation.
  Evidence (PMID 11882681; Homo sapiens, neuron, brain, kidney; inferred from family member): These findings indicate that [this protein family] function is upregulated by ptks and this modulation is dependent on the tyrosine-413 residue of the beta subunit.

Regulated entity: GlyR
Identifier: SIGNOR-PF62
Members: GLRA3, GLRA1, GLRA2, GLRB